A compound

Properties
  Formula: C14H21N3O3
  Exact mass: 279.1583
  Mol weight: 279.3348

Classification
  Pesticides > Obsolete pesticides > Herbicides > Others

This compound is Karbutilate.
KEGG compound C18433

Cross-references
  CAS: 4849-32-5
  PubChem: 124489107
  ChEBI: 81743
